ins-1
Organism: Caenorhabditis elegans

Receptors in cell-cell communication lists:
1. daf-2 (Insulin-like receptor): listed by Armingol 2022; Insulin signaling; secreted; ILP to IGFR; literature supported